MNXR153570: Beta-fructofuranosidase

Reaction: beta-D-fructose (MNXM1364098) + D-glucose 6-phosphate (MNXM1364111) = sucrose 6(F)-phosphate (MNXM725918) + H2O (WATER)
Mass and charge balanced.
EC numbers: 3.2.1.26 (beta-fructofuranosidase)

The same reaction in each source database:
- BiGG FFSD (Beta-fructofuranosidase): D-Fructose + D-Glucose 6-phosphate = H2O H2O + Sucrose 6-phosphate
- VMH FFSD: Water + Sucrose 6-phosphate => D-Glucose 6-phosphate + D-Fructose
